RECON1 (BOUNDS) (SBML model, repository matthiaskoenig/sbmlutils) (part 2 of 4)

E.coli core DFBA model
Model version: 1
BOUNDS submodel
Submodel for dynamically calculating the flux bounds. The dynamically changing flux bounds are the input to the FBA model.
Description
This is a metabolism model of Homo sapiens in SBML format.
The content of this model has been carefully created in a manual research effort. This file has been exported from the software COBRApy and further processed with the JSBML-based ModelPolisher application.
Copyright © 2016 The Regents of the University of California.
Redistribution and use of any part of this model from BiGG Models knowledge-base, with or without modification, are permitted provided that the following conditions are met:
Redistributions of this SBML file must retain the above copyright notice, this list of conditions and the following disclaimer.
Redistributions in a different form must reproduce the above copyright notice, this list of conditions and the following disclaimer in the documentation and/or other materials provided with the distribution.
For specific licensing terms about this particular model and regulations of commercial use, see this model in BiGG Models knowledge-base.
References When using content from BiGG Models knowledge-base in your research works, please cite
King ZA, Lu JS, Dräger A, Miller PC, Federowicz S, Lerman JA, Ebrahim A, Palsson BO, and Lewis NE. (2015). BiGG Models: A platform for integrating, standardizing, and sharing genome-scale models. Nucl Acids Res. doi:10.1093/nar/gkv1049

- lb_EX_M_5adtststeroneglc_e = max(fbalb_EX_M_5adtststeroneglc_e, (-blood) * M_5adtststeroneglc_e / dt)
- lb_EX_M_5adtststerones_e = max(fbalb_EX_M_5adtststerones_e, (-blood) * M_5adtststerones_e / dt)
- lb_EX_M_5dhf_e = max(fbalb_EX_M_5dhf_e, (-blood) * M_5dhf_e / dt)
- lb_EX_M_5fthf_e = max(fbalb_EX_M_5fthf_e, (-blood) * M_5fthf_e / dt)
- lb_EX_M_5homeprazole_e = max(fbalb_EX_M_5homeprazole_e, (-blood) * M_5homeprazole_e / dt)
- lb_EX_M_5htrp_e = max(fbalb_EX_M_5htrp_e, (-blood) * M_5htrp_e / dt)
- lb_EX_M_5mthf_e = max(fbalb_EX_M_5mthf_e, (-blood) * M_5mthf_e / dt)
- lb_EX_M_5thf_e = max(fbalb_EX_M_5thf_e, (-blood) * M_5thf_e / dt)
- lb_EX_M_6dhf_e = max(fbalb_EX_M_6dhf_e, (-blood) * M_6dhf_e / dt)
- lb_EX_M_6htststerone_e = max(fbalb_EX_M_6htststerone_e, (-blood) * M_6htststerone_e / dt)
- lb_EX_M_6thf_e = max(fbalb_EX_M_6thf_e, (-blood) * M_6thf_e / dt)
- lb_EX_M_7dhf_e = max(fbalb_EX_M_7dhf_e, (-blood) * M_7dhf_e / dt)
- lb_EX_M_7thf_e = max(fbalb_EX_M_7thf_e, (-blood) * M_7thf_e / dt)
- lb_EX_M_9_cis_retfa_e = max(fbalb_EX_M_9_cis_retfa_e, (-blood) * M_9_cis_retfa_e / dt)
- lb_EX_clpnd_e = max(fbalb_EX_clpnd_e, (-blood) * clpnd_e / dt)
- lb_EX_cysi__L_e = max(fbalb_EX_cysi__L_e, (-blood) * cysi__L_e / dt)
- lb_EX_Rtotal2_e = max(fbalb_EX_Rtotal2_e, (-blood) * Rtotal2_e / dt)
- lb_EX_Rtotal3_e = max(fbalb_EX_Rtotal3_e, (-blood) * Rtotal3_e / dt)
- lb_EX_Rtotal_e = max(fbalb_EX_Rtotal_e, (-blood) * Rtotal_e / dt)
- lb_EX_Tyr_ggn_e = max(fbalb_EX_Tyr_ggn_e, (-blood) * Tyr_ggn_e / dt)
- lb_EX_abt_e = max(fbalb_EX_abt_e, (-blood) * abt_e / dt)
- lb_EX_ac_e = max(fbalb_EX_ac_e, (-blood) * ac_e / dt)
- lb_EX_acac_e = max(fbalb_EX_acac_e, (-blood) * acac_e / dt)
- lb_EX_acald_e = max(fbalb_EX_acald_e, (-blood) * acald_e / dt)
- lb_EX_acetone_e = max(fbalb_EX_acetone_e, (-blood) * acetone_e / dt)
- lb_EX_acgalfucgalacgalfuc12gal14acglcgalgluside_hs_e = max(fbalb_EX_acgalfucgalacgalfuc12gal14acglcgalgluside_hs_e, (-blood) * acgalfucgalacgalfuc12gal14acglcgalgluside_hs_e / dt)
- lb_EX_acgalfucgalacgalfucgalacglcgal14acglcgalgluside_hs_e = max(fbalb_EX_acgalfucgalacgalfucgalacglcgal14acglcgalgluside_hs_e, (-blood) * acgalfucgalacgalfucgalacglcgal14acglcgalgluside_hs_e / dt)
- lb_EX_acgam_e = max(fbalb_EX_acgam_e, (-blood) * acgam_e / dt)
- lb_EX_ach_e = max(fbalb_EX_ach_e, (-blood) * ach_e / dt)
- lb_EX_acn13acngalgbside_hs_e = max(fbalb_EX_acn13acngalgbside_hs_e, (-blood) * acn13acngalgbside_hs_e / dt)
- lb_EX_acn23acngalgbside_hs_e = max(fbalb_EX_acn23acngalgbside_hs_e, (-blood) * acn23acngalgbside_hs_e / dt)
- lb_EX_acnacngal14acglcgalgluside_hs_e = max(fbalb_EX_acnacngal14acglcgalgluside_hs_e, (-blood) * acnacngal14acglcgalgluside_hs_e / dt)
- lb_EX_acnacngalgbside_hs_e = max(fbalb_EX_acnacngalgbside_hs_e, (-blood) * acnacngalgbside_hs_e / dt)
- lb_EX_acngalacglcgal14acglcgalgluside_hs_e = max(fbalb_EX_acngalacglcgal14acglcgalgluside_hs_e, (-blood) * acngalacglcgal14acglcgalgluside_hs_e / dt)
- lb_EX_ade_e = max(fbalb_EX_ade_e, (-blood) * ade_e / dt)
- lb_EX_adn_e = max(fbalb_EX_adn_e, (-blood) * adn_e / dt)
- lb_EX_adp_e = max(fbalb_EX_adp_e, (-blood) * adp_e / dt)
- lb_EX_adprbp_e = max(fbalb_EX_adprbp_e, (-blood) * adprbp_e / dt)
- lb_EX_adprib_e = max(fbalb_EX_adprib_e, (-blood) * adprib_e / dt)
- lb_EX_adrn_e = max(fbalb_EX_adrn_e, (-blood) * adrn_e / dt)
- lb_EX_adrnl_e = max(fbalb_EX_adrnl_e, (-blood) * adrnl_e / dt)
- lb_EX_aflatoxin_e = max(fbalb_EX_aflatoxin_e, (-blood) * aflatoxin_e / dt)
- lb_EX_ahandrostanglc_e = max(fbalb_EX_ahandrostanglc_e, (-blood) * ahandrostanglc_e / dt)
- lb_EX_ak2lgchol_hs_e = max(fbalb_EX_ak2lgchol_hs_e, (-blood) * ak2lgchol_hs_e / dt)
- lb_EX_akg_e = max(fbalb_EX_akg_e, (-blood) * akg_e / dt)
- lb_EX_ala_B_e = max(fbalb_EX_ala_B_e, (-blood) * ala_B_e / dt)
- lb_EX_ala__D_e = max(fbalb_EX_ala__D_e, (-blood) * ala__D_e / dt)
- lb_EX_ala__L_e = max(fbalb_EX_ala__L_e, (-blood) * ala__L_e / dt)
- lb_EX_aldstrn_e = max(fbalb_EX_aldstrn_e, (-blood) * aldstrn_e / dt)
- lb_EX_amp_e = max(fbalb_EX_amp_e, (-blood) * amp_e / dt)
- lb_EX_andrstrn_e = max(fbalb_EX_andrstrn_e, (-blood) * andrstrn_e / dt)
- lb_EX_andrstrnglc_e = max(fbalb_EX_andrstrnglc_e, (-blood) * andrstrnglc_e / dt)
- lb_EX_antipyrene_e = max(fbalb_EX_antipyrene_e, (-blood) * antipyrene_e / dt)
- lb_EX_apnnox_e = max(fbalb_EX_apnnox_e, (-blood) * apnnox_e / dt)
- lb_EX_appnn_e = max(fbalb_EX_appnn_e, (-blood) * appnn_e / dt)
- lb_EX_aprgstrn_e = max(fbalb_EX_aprgstrn_e, (-blood) * aprgstrn_e / dt)
- lb_EX_aqcobal_e = max(fbalb_EX_aqcobal_e, (-blood) * aqcobal_e / dt)
- lb_EX_arab__L_e = max(fbalb_EX_arab__L_e, (-blood) * arab__L_e / dt)
- lb_EX_arach_e = max(fbalb_EX_arach_e, (-blood) * arach_e / dt)
- lb_EX_arachd_e = max(fbalb_EX_arachd_e, (-blood) * arachd_e / dt)
- lb_EX_arg__L_e = max(fbalb_EX_arg__L_e, (-blood) * arg__L_e / dt)
- lb_EX_ascb__L_e = max(fbalb_EX_ascb__L_e, (-blood) * ascb__L_e / dt)
- lb_EX_asn__L_e = max(fbalb_EX_asn__L_e, (-blood) * asn__L_e / dt)
- lb_EX_asp__D_e = max(fbalb_EX_asp__D_e, (-blood) * asp__D_e / dt)
- lb_EX_asp__L_e = max(fbalb_EX_asp__L_e, (-blood) * asp__L_e / dt)
- lb_EX_atp_e = max(fbalb_EX_atp_e, (-blood) * atp_e / dt)
- lb_EX_avite1_e = max(fbalb_EX_avite1_e, (-blood) * avite1_e / dt)
- lb_EX_avite2_e = max(fbalb_EX_avite2_e, (-blood) * avite2_e / dt)
- lb_EX_bhb_e = max(fbalb_EX_bhb_e, (-blood) * bhb_e / dt)
- lb_EX_bildglcur_e = max(fbalb_EX_bildglcur_e, (-blood) * bildglcur_e / dt)
- lb_EX_bilglcur_e = max(fbalb_EX_bilglcur_e, (-blood) * bilglcur_e / dt)
- lb_EX_bilirub_e = max(fbalb_EX_bilirub_e, (-blood) * bilirub_e / dt)
- lb_EX_biocyt_e = max(fbalb_EX_biocyt_e, (-blood) * biocyt_e / dt)
- lb_EX_btn_e = max(fbalb_EX_btn_e, (-blood) * btn_e / dt)
- lb_EX_but_e = max(fbalb_EX_but_e, (-blood) * but_e / dt)
- lb_EX_bvite_e = max(fbalb_EX_bvite_e, (-blood) * bvite_e / dt)
- lb_EX_bz_e = max(fbalb_EX_bz_e, (-blood) * bz_e / dt)
- lb_EX_ca2_e = max(fbalb_EX_ca2_e, (-blood) * ca2_e / dt)
- lb_EX_camp_e = max(fbalb_EX_camp_e, (-blood) * camp_e / dt)
- lb_EX_caro_e = max(fbalb_EX_caro_e, (-blood) * caro_e / dt)
- lb_EX_carveol_e = max(fbalb_EX_carveol_e, (-blood) * carveol_e / dt)
- lb_EX_cca_d3_e = max(fbalb_EX_cca_d3_e, (-blood) * cca_d3_e / dt)
- lb_EX_cgly_e = max(fbalb_EX_cgly_e, (-blood) * cgly_e / dt)
- lb_EX_chol_e = max(fbalb_EX_chol_e, (-blood) * chol_e / dt)
- lb_EX_cholate_e = max(fbalb_EX_cholate_e, (-blood) * cholate_e / dt)
- lb_EX_chsterol_e = max(fbalb_EX_chsterol_e, (-blood) * chsterol_e / dt)
- lb_EX_chtn_e = max(fbalb_EX_chtn_e, (-blood) * chtn_e / dt)
- lb_EX_cit_e = max(fbalb_EX_cit_e, (-blood) * cit_e / dt)
- lb_EX_cl_e = max(fbalb_EX_cl_e, (-blood) * cl_e / dt)
- lb_EX_cmp_e = max(fbalb_EX_cmp_e, (-blood) * cmp_e / dt)
- lb_EX_co2_e = max(fbalb_EX_co2_e, (-blood) * co2_e / dt)
- lb_EX_co_e = max(fbalb_EX_co_e, (-blood) * co_e / dt)
- lb_EX_coumarin_e = max(fbalb_EX_coumarin_e, (-blood) * coumarin_e / dt)
- lb_EX_creat_e = max(fbalb_EX_creat_e, (-blood) * creat_e / dt)
- lb_EX_crmp_hs_e = max(fbalb_EX_crmp_hs_e, (-blood) * crmp_hs_e / dt)
- lb_EX_crn_e = max(fbalb_EX_crn_e, (-blood) * crn_e / dt)
- lb_EX_crvnc_e = max(fbalb_EX_crvnc_e, (-blood) * crvnc_e / dt)
- lb_EX_csn_e = max(fbalb_EX_csn_e, (-blood) * csn_e / dt)
- lb_EX_cspg_a_e = max(fbalb_EX_cspg_a_e, (-blood) * cspg_a_e / dt)
- lb_EX_cspg_b_e = max(fbalb_EX_cspg_b_e, (-blood) * cspg_b_e / dt)
- lb_EX_cspg_c_e = max(fbalb_EX_cspg_c_e, (-blood) * cspg_c_e / dt)
- lb_EX_cspg_d_e = max(fbalb_EX_cspg_d_e, (-blood) * cspg_d_e / dt)
- lb_EX_cspg_e_e = max(fbalb_EX_cspg_e_e, (-blood) * cspg_e_e / dt)
- lb_EX_cyan_e = max(fbalb_EX_cyan_e, (-blood) * cyan_e / dt)
- lb_EX_cys__L_e = max(fbalb_EX_cys__L_e, (-blood) * cys__L_e / dt)
- lb_EX_cytd_e = max(fbalb_EX_cytd_e, (-blood) * cytd_e / dt)
- lb_EX_dad_2_e = max(fbalb_EX_dad_2_e, (-blood) * dad_2_e / dt)
- lb_EX_dad_5_e = max(fbalb_EX_dad_5_e, (-blood) * dad_5_e / dt)
- lb_EX_dag_hs_e = max(fbalb_EX_dag_hs_e, (-blood) * dag_hs_e / dt)
- lb_EX_dcsptn1_e = max(fbalb_EX_dcsptn1_e, (-blood) * dcsptn1_e / dt)
- lb_EX_dcyt_e = max(fbalb_EX_dcyt_e, (-blood) * dcyt_e / dt)
- lb_EX_debrisoquine_e = max(fbalb_EX_debrisoquine_e, (-blood) * debrisoquine_e / dt)
- lb_EX_dgchol_e = max(fbalb_EX_dgchol_e, (-blood) * dgchol_e / dt)
- lb_EX_dgsn_e = max(fbalb_EX_dgsn_e, (-blood) * dgsn_e / dt)
- lb_EX_dhdascb_e = max(fbalb_EX_dhdascb_e, (-blood) * dhdascb_e / dt)
- lb_EX_dheas_e = max(fbalb_EX_dheas_e, (-blood) * dheas_e / dt)
- lb_EX_dhf_e = max(fbalb_EX_dhf_e, (-blood) * dhf_e / dt)
- lb_EX_digalsgalside_hs_e = max(fbalb_EX_digalsgalside_hs_e, (-blood) * digalsgalside_hs_e / dt)
- lb_EX_din_e = max(fbalb_EX_din_e, (-blood) * din_e / dt)
- lb_EX_dlnlcg_e = max(fbalb_EX_dlnlcg_e, (-blood) * dlnlcg_e / dt)
- lb_EX_dmantipyrine_e = max(fbalb_EX_dmantipyrine_e, (-blood) * dmantipyrine_e / dt)
- lb_EX_dmhptcrn_e = max(fbalb_EX_dmhptcrn_e, (-blood) * dmhptcrn_e / dt)
- lb_EX_dopa_e = max(fbalb_EX_dopa_e, (-blood) * dopa_e / dt)
- lb_EX_dopasf_e = max(fbalb_EX_dopasf_e, (-blood) * dopasf_e / dt)
- lb_EX_drib_e = max(fbalb_EX_drib_e, (-blood) * drib_e / dt)
- lb_EX_duri_e = max(fbalb_EX_duri_e, (-blood) * duri_e / dt)
- lb_EX_eaflatoxin_e = max(fbalb_EX_eaflatoxin_e, (-blood) * eaflatoxin_e / dt)
- lb_EX_ebastine_e = max(fbalb_EX_ebastine_e, (-blood) * ebastine_e / dt)
- lb_EX_ebastineoh_e = max(fbalb_EX_ebastineoh_e, (-blood) * ebastineoh_e / dt)
- lb_EX_eicostet_e = max(fbalb_EX_eicostet_e, (-blood) * eicostet_e / dt)
- lb_EX_elaid_e = max(fbalb_EX_elaid_e, (-blood) * elaid_e / dt)
- lb_EX_estradiolglc_e = max(fbalb_EX_estradiolglc_e, (-blood) * estradiolglc_e / dt)
- lb_EX_estriolglc_e = max(fbalb_EX_estriolglc_e, (-blood) * estriolglc_e / dt)
- lb_EX_estroneglc_e = max(fbalb_EX_estroneglc_e, (-blood) * estroneglc_e / dt)
- lb_EX_estrones_e = max(fbalb_EX_estrones_e, (-blood) * estrones_e / dt)
- lb_EX_etoh_e = max(fbalb_EX_etoh_e, (-blood) * etoh_e / dt)
- lb_EX_fe2_e = max(fbalb_EX_fe2_e, (-blood) * fe2_e / dt)
- lb_EX_fe3_e = max(fbalb_EX_fe3_e, (-blood) * fe3_e / dt)
- lb_EX_fol_e = max(fbalb_EX_fol_e, (-blood) * fol_e / dt)
- lb_EX_for_e = max(fbalb_EX_for_e, (-blood) * for_e / dt)
- lb_EX_fru_e = max(fbalb_EX_fru_e, (-blood) * fru_e / dt)
- lb_EX_fuc13galacglcgal14acglcgalgluside_hs_e = max(fbalb_EX_fuc13galacglcgal14acglcgalgluside_hs_e, (-blood) * fuc13galacglcgal14acglcgalgluside_hs_e / dt)
- lb_EX_fuc14galacglcgalgluside_hs_e = max(fbalb_EX_fuc14galacglcgalgluside_hs_e, (-blood) * fuc14galacglcgalgluside_hs_e / dt)
- lb_EX_fuc__L_e = max(fbalb_EX_fuc__L_e, (-blood) * fuc__L_e / dt)
- lb_EX_fucacgalfucgalacglcgalgluside_hs_e = max(fbalb_EX_fucacgalfucgalacglcgalgluside_hs_e, (-blood) * fucacgalfucgalacglcgalgluside_hs_e / dt)
- lb_EX_fucacngal14acglcgalgluside_hs_e = max(fbalb_EX_fucacngal14acglcgalgluside_hs_e, (-blood) * fucacngal14acglcgalgluside_hs_e / dt)
- lb_EX_fucacngalacglcgalgluside_hs_e = max(fbalb_EX_fucacngalacglcgalgluside_hs_e, (-blood) * fucacngalacglcgalgluside_hs_e / dt)
- lb_EX_fucfuc12gal14acglcgalgluside_hs_e = max(fbalb_EX_fucfuc12gal14acglcgalgluside_hs_e, (-blood) * fucfuc12gal14acglcgalgluside_hs_e / dt)
- lb_EX_fucfuc132galacglcgal14acglcgalgluside_hs_e = max(fbalb_EX_fucfuc132galacglcgal14acglcgalgluside_hs_e, (-blood) * fucfuc132galacglcgal14acglcgalgluside_hs_e / dt)
- lb_EX_fucfucfucgalacglc13galacglcgal14acglcgalgluside_hs_e = max(fbalb_EX_fucfucfucgalacglc13galacglcgal14acglcgalgluside_hs_e, (-blood) * fucfucfucgalacglc13galacglcgal14acglcgalgluside_hs_e / dt)
- lb_EX_fucfucfucgalacglcgal14acglcgalgluside_hs_e = max(fbalb_EX_fucfucfucgalacglcgal14acglcgalgluside_hs_e, (-blood) * fucfucfucgalacglcgal14acglcgalgluside_hs_e / dt)
- lb_EX_fucfucgalacglcgalgluside_hs_e = max(fbalb_EX_fucfucgalacglcgalgluside_hs_e, (-blood) * fucfucgalacglcgalgluside_hs_e / dt)
- lb_EX_fucgal14acglcgalgluside_hs_e = max(fbalb_EX_fucgal14acglcgalgluside_hs_e, (-blood) * fucgal14acglcgalgluside_hs_e / dt)
- lb_EX_fucgalfucgalacglcgalgluside_hs_e = max(fbalb_EX_fucgalfucgalacglcgalgluside_hs_e, (-blood) * fucgalfucgalacglcgalgluside_hs_e / dt)
- lb_EX_fucgalgbside_hs_e = max(fbalb_EX_fucgalgbside_hs_e, (-blood) * fucgalgbside_hs_e / dt)
- lb_EX_gal_e = max(fbalb_EX_gal_e, (-blood) * gal_e / dt)
- lb_EX_galacglcgalgbside_hs_e = max(fbalb_EX_galacglcgalgbside_hs_e, (-blood) * galacglcgalgbside_hs_e / dt)
- lb_EX_galfuc12gal14acglcgalgluside_hs_e = max(fbalb_EX_galfuc12gal14acglcgalgluside_hs_e, (-blood) * galfuc12gal14acglcgalgluside_hs_e / dt)
- lb_EX_galfucgalacglcgal14acglcgalgluside_hs_e = max(fbalb_EX_galfucgalacglcgal14acglcgalgluside_hs_e, (-blood) * galfucgalacglcgal14acglcgalgluside_hs_e / dt)
- lb_EX_galgalfucfucgalacglcgalacglcgal14acglcgalgluside_hs_e = max(fbalb_EX_galgalfucfucgalacglcgalacglcgal14acglcgalgluside_hs_e, (-blood) * galgalfucfucgalacglcgalacglcgal14acglcgalgluside_hs_e / dt)
- lb_EX_galgalgalthcrm_hs_e = max(fbalb_EX_galgalgalthcrm_hs_e, (-blood) * galgalgalthcrm_hs_e / dt)
- lb_EX_gam_e = max(fbalb_EX_gam_e, (-blood) * gam_e / dt)
- lb_EX_gbside_hs_e = max(fbalb_EX_gbside_hs_e, (-blood) * gbside_hs_e / dt)
- lb_EX_gchola_e = max(fbalb_EX_gchola_e, (-blood) * gchola_e / dt)
- lb_EX_gd1b2_hs_e = max(fbalb_EX_gd1b2_hs_e, (-blood) * gd1b2_hs_e / dt)
- lb_EX_gd1c_hs_e = max(fbalb_EX_gd1c_hs_e, (-blood) * gd1c_hs_e / dt)
- lb_EX_gdchola_e = max(fbalb_EX_gdchola_e, (-blood) * gdchola_e / dt)
- lb_EX_gdp_e = max(fbalb_EX_gdp_e, (-blood) * gdp_e / dt)
- lb_EX_glc__D_e = max(fbalb_EX_glc__D_e, (-blood) * glc__D_e / dt)
- lb_EX_gln__L_e = max(fbalb_EX_gln__L_e, (-blood) * gln__L_e / dt)
- lb_EX_glu__L_e = max(fbalb_EX_glu__L_e, (-blood) * glu__L_e / dt)
- lb_EX_gluala_e = max(fbalb_EX_gluala_e, (-blood) * gluala_e / dt)
- lb_EX_gly_e = max(fbalb_EX_gly_e, (-blood) * gly_e / dt)
- lb_EX_glyb_e = max(fbalb_EX_glyb_e, (-blood) * glyb_e / dt)
- lb_EX_glyc_e = max(fbalb_EX_glyc_e, (-blood) * glyc_e / dt)
- lb_EX_glyc__S_e = max(fbalb_EX_glyc__S_e, (-blood) * glyc__S_e / dt)
- lb_EX_glygn2_e = max(fbalb_EX_glygn2_e, (-blood) * glygn2_e / dt)
- lb_EX_glygn4_e = max(fbalb_EX_glygn4_e, (-blood) * glygn4_e / dt)
- lb_EX_glygn5_e = max(fbalb_EX_glygn5_e, (-blood) * glygn5_e / dt)
- lb_EX_gmp_e = max(fbalb_EX_gmp_e, (-blood) * gmp_e / dt)
- lb_EX_gp1c_hs_e = max(fbalb_EX_gp1c_hs_e, (-blood) * gp1c_hs_e / dt)
- lb_EX_gp1calpha_hs_e = max(fbalb_EX_gp1calpha_hs_e, (-blood) * gp1calpha_hs_e / dt)
- lb_EX_gq1b_hs_e = max(fbalb_EX_gq1b_hs_e, (-blood) * gq1b_hs_e / dt)
- lb_EX_gq1balpha_hs_e = max(fbalb_EX_gq1balpha_hs_e, (-blood) * gq1balpha_hs_e / dt)
- lb_EX_gsn_e = max(fbalb_EX_gsn_e, (-blood) * gsn_e / dt)
- lb_EX_gt1a_hs_e = max(fbalb_EX_gt1a_hs_e, (-blood) * gt1a_hs_e / dt)
- lb_EX_gthox_e = max(fbalb_EX_gthox_e, (-blood) * gthox_e / dt)
- lb_EX_gthrd_e = max(fbalb_EX_gthrd_e, (-blood) * gthrd_e / dt)
- lb_EX_gtp_e = max(fbalb_EX_gtp_e, (-blood) * gtp_e / dt)
- lb_EX_gua_e = max(fbalb_EX_gua_e, (-blood) * gua_e / dt)
- lb_EX_h2o2_e = max(fbalb_EX_h2o2_e, (-blood) * h2o2_e / dt)
- lb_EX_h2o_e = max(fbalb_EX_h2o_e, (-blood) * h2o_e / dt)
- lb_EX_h_e = max(fbalb_EX_h_e, (-blood) * h_e / dt)
- lb_EX_ha_e = max(fbalb_EX_ha_e, (-blood) * ha_e / dt)
- lb_EX_ha_pre1_e = max(fbalb_EX_ha_pre1_e, (-blood) * ha_pre1_e / dt)
- lb_EX_hco3_e = max(fbalb_EX_hco3_e, (-blood) * hco3_e / dt)
- lb_EX_hcoumarin_e = max(fbalb_EX_hcoumarin_e, (-blood) * hcoumarin_e / dt)
- lb_EX_hdca_e = max(fbalb_EX_hdca_e, (-blood) * hdca_e / dt)
- lb_EX_hdcea_e = max(fbalb_EX_hdcea_e, (-blood) * hdcea_e / dt)
- lb_EX_hestratriol_e = max(fbalb_EX_hestratriol_e, (-blood) * hestratriol_e / dt)
- lb_EX_hexc_e = max(fbalb_EX_hexc_e, (-blood) * hexc_e / dt)
- lb_EX_his__L_e = max(fbalb_EX_his__L_e, (-blood) * his__L_e / dt)
- lb_EX_hista_e = max(fbalb_EX_hista_e, (-blood) * hista_e / dt)
- lb_EX_hom__L_e = max(fbalb_EX_hom__L_e, (-blood) * hom__L_e / dt)
- lb_EX_hpdca_e = max(fbalb_EX_hpdca_e, (-blood) * hpdca_e / dt)
- lb_EX_hspg_e = max(fbalb_EX_hspg_e, (-blood) * hspg_e / dt)
- lb_EX_htaxol_e = max(fbalb_EX_htaxol_e, (-blood) * htaxol_e / dt)
- lb_EX_hxan_e = max(fbalb_EX_hxan_e, (-blood) * hxan_e / dt)
- lb_EX_i_e = max(fbalb_EX_i_e, (-blood) * i_e / dt)
- lb_EX_idp_e = max(fbalb_EX_idp_e, (-blood) * idp_e / dt)
- lb_EX_ile__L_e = max(fbalb_EX_ile__L_e, (-blood) * ile__L_e / dt)
- lb_EX_imp_e = max(fbalb_EX_imp_e, (-blood) * imp_e / dt)
- lb_EX_inost_e = max(fbalb_EX_inost_e, (-blood) * inost_e / dt)
- lb_EX_ins_e = max(fbalb_EX_ins_e, (-blood) * ins_e / dt)
- lb_EX_k_e = max(fbalb_EX_k_e, (-blood) * k_e / dt)
- lb_EX_ksi_e = max(fbalb_EX_ksi_e, (-blood) * ksi_e / dt)
- lb_EX_ksi_deg1_e = max(fbalb_EX_ksi_deg1_e, (-blood) * ksi_deg1_e / dt)
- lb_EX_ksii_core2_e = max(fbalb_EX_ksii_core2_e, (-blood) * ksii_core2_e / dt)
- lb_EX_ksii_core4_e = max(fbalb_EX_ksii_core4_e, (-blood) * ksii_core4_e / dt)
- lb_EX_lac__D_e = max(fbalb_EX_lac__D_e, (-blood) * lac__D_e / dt)
- lb_EX_lac__L_e = max(fbalb_EX_lac__L_e, (-blood) * lac__L_e / dt)
- lb_EX_lcts_e = max(fbalb_EX_lcts_e, (-blood) * lcts_e / dt)
- lb_EX_leu__L_e = max(fbalb_EX_leu__L_e, (-blood) * leu__L_e / dt)
- lb_EX_leuktrC4_e = max(fbalb_EX_leuktrC4_e, (-blood) * leuktrC4_e / dt)
- lb_EX_lgnc_e = max(fbalb_EX_lgnc_e, (-blood) * lgnc_e / dt)
- lb_EX_limnen_e = max(fbalb_EX_limnen_e, (-blood) * limnen_e / dt)
- lb_EX_lipoate_e = max(fbalb_EX_lipoate_e, (-blood) * lipoate_e / dt)
- lb_EX_lneldc_e = max(fbalb_EX_lneldc_e, (-blood) * lneldc_e / dt)
- lb_EX_lnlc_e = max(fbalb_EX_lnlc_e, (-blood) * lnlc_e / dt)
- lb_EX_lnlnca_e = max(fbalb_EX_lnlnca_e, (-blood) * lnlnca_e / dt)
- lb_EX_lnlncg_e = max(fbalb_EX_lnlncg_e, (-blood) * lnlncg_e / dt)
- lb_EX_lpchol_hs_e = max(fbalb_EX_lpchol_hs_e, (-blood) * lpchol_hs_e / dt)
- lb_EX_lys__L_e = max(fbalb_EX_lys__L_e, (-blood) * lys__L_e / dt)
- lb_EX_mag_hs_e = max(fbalb_EX_mag_hs_e, (-blood) * mag_hs_e / dt)
- lb_EX_malt_e = max(fbalb_EX_malt_e, (-blood) * malt_e / dt)
- lb_EX_malttr_e = max(fbalb_EX_malttr_e, (-blood) * malttr_e / dt)
- lb_EX_man_e = max(fbalb_EX_man_e, (-blood) * man_e / dt)
- lb_EX_meoh_e = max(fbalb_EX_meoh_e, (-blood) * meoh_e / dt)
- lb_EX_mepi_e = max(fbalb_EX_mepi_e, (-blood) * mepi_e / dt)
- lb_EX_mercplaccys_e = max(fbalb_EX_mercplaccys_e, (-blood) * mercplaccys_e / dt)
- lb_EX_met__L_e = max(fbalb_EX_met__L_e, (-blood) * met__L_e / dt)
- lb_EX_mthgxl_e = max(fbalb_EX_mthgxl_e, (-blood) * mthgxl_e / dt)
- lb_EX_n2m2nmasn_e = max(fbalb_EX_n2m2nmasn_e, (-blood) * n2m2nmasn_e / dt)
- lb_EX_na1_e = max(fbalb_EX_na1_e, (-blood) * na1_e / dt)
- lb_EX_nac_e = max(fbalb_EX_nac_e, (-blood) * nac_e / dt)
- lb_EX_nad_e = max(fbalb_EX_nad_e, (-blood) * nad_e / dt)
- lb_EX_nadp_e = max(fbalb_EX_nadp_e, (-blood) * nadp_e / dt)
- lb_EX_ncam_e = max(fbalb_EX_ncam_e, (-blood) * ncam_e / dt)
- lb_EX_nh4_e = max(fbalb_EX_nh4_e, (-blood) * nh4_e / dt)
- lb_EX_nifedipine_e = max(fbalb_EX_nifedipine_e, (-blood) * nifedipine_e / dt)
- lb_EX_no_e = max(fbalb_EX_no_e, (-blood) * no_e / dt)
- lb_EX_npthl_e = max(fbalb_EX_npthl_e, (-blood) * npthl_e / dt)
- lb_EX_nrpphr_e = max(fbalb_EX_nrpphr_e, (-blood) * nrpphr_e / dt)
- lb_EX_nrpphrsf_e = max(fbalb_EX_nrpphrsf_e, (-blood) * nrpphrsf_e / dt)
- lb_EX_nrvnc_e = max(fbalb_EX_nrvnc_e, (-blood) * nrvnc_e / dt)
- lb_EX_o2_e = max(fbalb_EX_o2_e, (-blood) * o2_e / dt)
- lb_EX_o2s_e = max(fbalb_EX_o2s_e, (-blood) * o2s_e / dt)
- lb_EX_oagd3_hs_e = max(fbalb_EX_oagd3_hs_e, (-blood) * oagd3_hs_e / dt)
- lb_EX_oagt3_hs_e = max(fbalb_EX_oagt3_hs_e, (-blood) * oagt3_hs_e / dt)
- lb_EX_ocdca_e = max(fbalb_EX_ocdca_e, (-blood) * ocdca_e / dt)
- lb_EX_ocdcea_e = max(fbalb_EX_ocdcea_e, (-blood) * ocdcea_e / dt)
- lb_EX_octa_e = max(fbalb_EX_octa_e, (-blood) * octa_e / dt)
- lb_EX_oh1_e = max(fbalb_EX_oh1_e, (-blood) * oh1_e / dt)
- lb_EX_omeprazole_e = max(fbalb_EX_omeprazole_e, (-blood) * omeprazole_e / dt)
- lb_EX_onpthl_e = max(fbalb_EX_onpthl_e, (-blood) * onpthl_e / dt)
- lb_EX_orn_e = max(fbalb_EX_orn_e, (-blood) * orn_e / dt)
- lb_EX_oxa_e = max(fbalb_EX_oxa_e, (-blood) * oxa_e / dt)
- lb_EX_paf_hs_e = max(fbalb_EX_paf_hs_e, (-blood) * paf_hs_e / dt)
- lb_EX_pchol_hs_e = max(fbalb_EX_pchol_hs_e, (-blood) * pchol_hs_e / dt)
- lb_EX_pe_hs_e = max(fbalb_EX_pe_hs_e, (-blood) * pe_hs_e / dt)
- lb_EX_peplys_e = max(fbalb_EX_peplys_e, (-blood) * peplys_e / dt)
- lb_EX_perillyl_e = max(fbalb_EX_perillyl_e, (-blood) * perillyl_e / dt)
- lb_EX_pglyc_hs_e = max(fbalb_EX_pglyc_hs_e, (-blood) * pglyc_hs_e / dt)
- lb_EX_phe__L_e = max(fbalb_EX_phe__L_e, (-blood) * phe__L_e / dt)
- lb_EX_pheacgln_e = max(fbalb_EX_pheacgln_e, (-blood) * pheacgln_e / dt)
- lb_EX_pheme_e = max(fbalb_EX_pheme_e, (-blood) * pheme_e / dt)
- lb_EX_phllqne_e = max(fbalb_EX_phllqne_e, (-blood) * phllqne_e / dt)
- lb_EX_phyt_e = max(fbalb_EX_phyt_e, (-blood) * phyt_e / dt)
- lb_EX_pi_e = max(fbalb_EX_pi_e, (-blood) * pi_e / dt)
- lb_EX_pnto__R_e = max(fbalb_EX_pnto__R_e, (-blood) * pnto__R_e / dt)
- lb_EX_ppa_e = max(fbalb_EX_ppa_e, (-blood) * ppa_e / dt)
- lb_EX_pro__D_e = max(fbalb_EX_pro__D_e, (-blood) * pro__D_e / dt)
- lb_EX_pro__L_e = max(fbalb_EX_pro__L_e, (-blood) * pro__L_e / dt)
- lb_EX_prostgd2_e = max(fbalb_EX_prostgd2_e, (-blood) * prostgd2_e / dt)
- lb_EX_prostge1_e = max(fbalb_EX_prostge1_e, (-blood) * prostge1_e / dt)
- lb_EX_prostge2_e = max(fbalb_EX_prostge2_e, (-blood) * prostge2_e / dt)
- lb_EX_prostgf2_e = max(fbalb_EX_prostgf2_e, (-blood) * prostgf2_e / dt)
- lb_EX_ps_hs_e = max(fbalb_EX_ps_hs_e, (-blood) * ps_hs_e / dt)
- lb_EX_ptdca_e = max(fbalb_EX_ptdca_e, (-blood) * ptdca_e / dt)
- lb_EX_pydam_e = max(fbalb_EX_pydam_e, (-blood) * pydam_e / dt)
- lb_EX_pydx_e = max(fbalb_EX_pydx_e, (-blood) * pydx_e / dt)
- lb_EX_pydxn_e = max(fbalb_EX_pydxn_e, (-blood) * pydxn_e / dt)
- lb_EX_pyr_e = max(fbalb_EX_pyr_e, (-blood) * pyr_e / dt)
- lb_EX_rbt_e = max(fbalb_EX_rbt_e, (-blood) * rbt_e / dt)
- lb_EX_retfa_e = max(fbalb_EX_retfa_e, (-blood) * retfa_e / dt)
- lb_EX_retinol_9_cis_e = max(fbalb_EX_retinol_9_cis_e, (-blood) * retinol_9_cis_e / dt)
- lb_EX_retinol_e = max(fbalb_EX_retinol_e, (-blood) * retinol_e / dt)
- lb_EX_retinol_cis_11_e = max(fbalb_EX_retinol_cis_11_e, (-blood) * retinol_cis_11_e / dt)
- lb_EX_retn_e = max(fbalb_EX_retn_e, (-blood) * retn_e / dt)
- lb_EX_retnglc_e = max(fbalb_EX_retnglc_e, (-blood) * retnglc_e / dt)
- lb_EX_retpalm_e = max(fbalb_EX_retpalm_e, (-blood) * retpalm_e / dt)
- lb_EX_rib__D_e = max(fbalb_EX_rib__D_e, (-blood) * rib__D_e / dt)
- lb_EX_ribflv_e = max(fbalb_EX_ribflv_e, (-blood) * ribflv_e / dt)
- lb_EX_s2l2fn2m2masn_e = max(fbalb_EX_s2l2fn2m2masn_e, (-blood) * s2l2fn2m2masn_e / dt)
- lb_EX_s2l2n2m2masn_e = max(fbalb_EX_s2l2n2m2masn_e, (-blood) * s2l2n2m2masn_e / dt)
- lb_EX_sarcs_e = max(fbalb_EX_sarcs_e, (-blood) * sarcs_e / dt)
- lb_EX_sel_e = max(fbalb_EX_sel_e, (-blood) * sel_e / dt)
- lb_EX_ser__D_e = max(fbalb_EX_ser__D_e, (-blood) * ser__D_e / dt)
- lb_EX_ser__L_e = max(fbalb_EX_ser__L_e, (-blood) * ser__L_e / dt)
- lb_EX_sl__L_e = max(fbalb_EX_sl__L_e, (-blood) * sl__L_e / dt)
- lb_EX_so4_e = max(fbalb_EX_so4_e, (-blood) * so4_e / dt)
- lb_EX_spc_hs_e = max(fbalb_EX_spc_hs_e, (-blood) * spc_hs_e / dt)
- lb_EX_sph1p_e = max(fbalb_EX_sph1p_e, (-blood) * sph1p_e / dt)
- lb_EX_sphs1p_e = max(fbalb_EX_sphs1p_e, (-blood) * sphs1p_e / dt)
- lb_EX_srtn_e = max(fbalb_EX_srtn_e, (-blood) * srtn_e / dt)
- lb_EX_strch1_e = max(fbalb_EX_strch1_e, (-blood) * strch1_e / dt)
- lb_EX_strch2_e = max(fbalb_EX_strch2_e, (-blood) * strch2_e / dt)
- lb_EX_strdnc_e = max(fbalb_EX_strdnc_e, (-blood) * strdnc_e / dt)
- lb_EX_succ_e = max(fbalb_EX_succ_e, (-blood) * succ_e / dt)
- lb_EX_sucr_e = max(fbalb_EX_sucr_e, (-blood) * sucr_e / dt)
- lb_EX_tag_hs_e = max(fbalb_EX_tag_hs_e, (-blood) * tag_hs_e / dt)
- lb_EX_tag__D_e = max(fbalb_EX_tag__D_e, (-blood) * tag__D_e / dt)
- lb_EX_taur_e = max(fbalb_EX_taur_e, (-blood) * taur_e / dt)
- lb_EX_taxol_e = max(fbalb_EX_taxol_e, (-blood) * taxol_e / dt)
- lb_EX_tchola_e = max(fbalb_EX_tchola_e, (-blood) * tchola_e / dt)
- lb_EX_tcynt_e = max(fbalb_EX_tcynt_e, (-blood) * tcynt_e / dt)